SLC28A2 (Homo sapiens): relations recorded in HumanCyc
The pairs below are inferred automatically from reactions and complexes. Any citations are for those, not for the pair itself.

SLC28A2 catalyses a step that follows the step catalysed by ATP1A1 [PMID 2430951, 2477373, 2559024, 2838329, 8798450, 8833915 and 21 more]; ATP1A2 [PMID 2430951, 2477373, 2559024, 2838329, 8798450, 8833915 and 21 more]; ATP1A3 [PMID 2430951, 2477373, 2559024, 2838329, 8798450, 8833915 and 21 more]; ATP1A4 [PMID 2430951, 2477373, 2559024, 2838329, 8798450, 8833915 and 21 more]; ATP1B1 [PMID 2430951, 2477373, 2559024, 2838329, 8798450, 8833915 and 21 more]; ATP1B2 [PMID 2430951, 2477373, 2559024, 2838329, 8798450, 8833915 and 21 more]; ATP1B3 [PMID 2430951, 2477373, 2559024, 2838329, 8798450, 8833915 and 21 more]; FXYD2 [PMID 2430951, 2477373, 2559024, 2838329, 8798450, 8918259 and 17 more]; NKAIN1 [PMID 9435697]; NKAIN2 [PMID 9435697]; NKAIN3 [PMID 9435697]; NKAIN4 [PMID 9435697]; SLC24A2 [PMID 9435697, 9478004, 10484410, 10662833, 11294880, 12379639 and 2 more]; SLC24A3 [PMID 9435697, 9478004, 10484410, 10662833, 11294880, 12379639 and 2 more]; SLC24A4 [PMID 9435697]; SLC24A5 [PMID 9435697]; SLC8A1 [PMID 9435697]; SLC8A2 [PMID 2484986, 9435697, 12406570, 12856181].
SLC28A2 catalyses a step that precedes the step catalysed by ATP1A1 [PMID 2430951, 2477373, 2559024, 2838329, 8798450, 8833915 and 21 more]; ATP1A2 [PMID 2430951, 2477373, 2559024, 2838329, 8798450, 8833915 and 21 more]; ATP1A3 [PMID 2430951, 2477373, 2559024, 2838329, 8798450, 8833915 and 21 more]; ATP1A4 [PMID 2430951, 2477373, 2559024, 2838329, 8798450, 8833915 and 21 more]; ATP1B1 [PMID 2430951, 2477373, 2559024, 2838329, 8798450, 8833915 and 21 more]; ATP1B2 [PMID 2430951, 2477373, 2559024, 2838329, 8798450, 8833915 and 21 more]; ATP1B3 [PMID 2430951, 2477373, 2559024, 2838329, 8798450, 8833915 and 21 more]; FXYD2 [PMID 2430951, 2477373, 2559024, 2838329, 8798450, 8918259 and 17 more]; NKAIN1 [PMID 9435697]; NKAIN2 [PMID 9435697]; NKAIN3 [PMID 9435697]; NKAIN4 [PMID 9435697]; SLC24A2 [PMID 9435697, 9478004, 10484410, 10662833, 11294880, 12379639 and 2 more]; SLC24A3 [PMID 9435697, 9478004, 10484410, 10662833, 11294880, 12379639 and 2 more]; SLC24A4 [PMID 9435697]; SLC24A5 [PMID 9435697, 9647364, 10455109, 16265592, 16530731, 17412768 and 7 more]; SLC8A1 [PMID 9435697]; SLC8A2 [PMID 2484986, 9435697, 12406570, 12856181].
SLC28A2 controls transport of the chemical nucleoside [PMID 9435697]; sodium(1+) [PMID 9435697, 9647364, 10455109, 16265592, 16530731, 17412768 and 4 more].